Cd200 (MGI:MGI:1196990)
GO-CAM causal activity model. Organism: Mus musculus.

Annotated activities:
- Cd200 has protein binding; input Cd200r2 [PMID 15274657]
- Cd200 has protein binding; input Cd200r1 [PMID 15274657]
- Cd200 has protein binding; input Cd200r3 [PMID 15274657]
- Cd200 has protein binding; input Cd200r4 [PMID 15274657]